Relations of Homo sapiens LINC00488 in Comparative Toxicogenomics Database, through Pathway Commons

LINC00488 is affected by benzo[a]pyrene [PMID 27901495]; cyclosporin A [PMID 27989131].